RAF
Oryctolagus cuniculus, iPTMnet

Note: the organism is that of the substrates

Substrates (phosphorylation sites) (1):
- MAP2K1 (mitogen-activated protein kinase kinase 1): S218 (UniProt); S222 (UniProt); PMID 8157000
